Caption: Proposed model of the phosphatidylinositol-3-kinase (PI3K)-estrogen receptor (ER) crosstalk. Estrogen activates nuclear ER known as the genomic pathway and membrane ER known as the non-genomic pathway. Membrane ER can associate with growth factor signaling components including PI3K. Activation of PI3K pathway activates its main effector AKT. After activation, AKT goes to the nucleus where it encounters nuclear substrate such as the H3K4 mono-and di-menthyltransferase KMT2D, an important regulator of nuclear ER. AKT phosphorylates KMT2D at S1331 to attenuate KMT2D function, inducing a loss of binding of KMT2D to ER target genes and a suppression of ER-dependent transcription (genomic pathway). Upon PI3Kα inhibition, AKT is no longer active and cannot phosphorylate KMT2D. KMT2D induces mono- and dimethylation of H3K4, is recruited to ER target loci and activates ER-dependent transcription (AKT-dependent mechanism). A target gene of ER is the PI3K effector SGK1. Upon PI3Kα inhibition, ER upregulates SGK1 transcription. Elevated SGK1, in turn, directly phosphorylates KMT2D at S1331, attenuating its function and subsequent ER activity as a negative repression feedback loop (SGK-dependent mechanism). ER-dependent increase of SGK1 upon PI3Kα inhibition in transient and may only be active few hours after PI3K pathway inhibition, while the overall ER-response can be sustained.
Paper: Overview of the relevance of PI3K pathway in HR-positive breast cancer. N Vasan, et al. Ann Oncol. 2019 Dec;30(Suppl 10):x3-x11. PMC6923788, F2
Pathway figure: Proposed model of the phosphatidylinositol-3-kinase (PI3K)-estrogen receptor (ER) crosstalk
